S-(hydroxyphenylacetothiohydroximoyl)-L-cysteine phenylacetothiohydroximate-lyase (deaminating; pyruvate-forming)
KEGG reaction R08660

## Equation
S-(Hydroxyphenylacetothiohydroximoyl)-L-cysteine + H2O <=> p-Hydroxyphenylacetothiohydroximate + Pyruvate + Ammonia

## Compounds
  H2O (C00001, H2O)
  Ammonia (C00014, NH3)
  Pyruvate (C00022, C3H4O3)
  S-(Hydroxyphenylacetothiohydroximoyl)-L-cysteine (C17238, C11H14N2O4S)
  p-Hydroxyphenylacetothiohydroximate (C17239, C8H9NO2S)

## Substrate-product pairs
  Pyruvate / S-(Hydroxyphenylacetothiohydroximoyl)-L-cysteine (RC00488)
  S-(Hydroxyphenylacetothiohydroximoyl)-L-cysteine / p-Hydroxyphenylacetothiohydroximate (RC02265)

## Pathways
  Glucosinolate biosynthesis (map00966)
  Biosynthesis of secondary metabolites (map01110)
  2-Oxocarboxylic acid metabolism (map01210)

## Enzymes
  (EC 4.4.1.-)

## Orthologs
  S-alkyl-thiohydroximate lyase SUR1 (SUR1, RTY, K11819): Arabidopsis SUR1
